Polycystin-2 (gene PKD2, UniProt Q13563, HMDBP07942, locus 4q21-q23); also called Autosomal dominant polycystic kidney disease type II protein, Polycystic kidney disease 2 protein, Polycystwin, R48321

Organism: Homo sapiens
Location: Membrane; Multi-pass membrane protein (Potential); Endoplasmic reticulum
General function: Involved in calcium ion binding
Specific function: Functions as a calcium permeable cation channel. PKD1 and PKD2 may function through a common signaling pathway that is necessary for normal tubulogenesis
Domains: PKD_channel (PF08016)

Associated metabolites
Calcium

Gene Ontology
Component: membrane; cell part
Function: ion binding; cation binding; metal ion binding; binding; calcium ion binding

References
PMID 15489334, PMID 17081983, PMID 17287340, PMID 11698076, PMID 15772804, PMID 18837007, PMID 8650545, PMID 9286709, PMID 8954772, PMID 10913159, PMID 10760273, PMID 18694932, PMID 9326320, PMID 10541293, PMID 10411676, PMID 10835625, PMID 11968093, PMID 12707387, PMID 14993477